Carboxybiotin-carboxyl-carrier protein (cpd12543) in ModelSEED biochemistry

formula C18H26N5O6R2S, charge -1, mass 442.0; SMILES *NC(=O)[C@H](CCCCNC(=O)CCCC[C@@H]1SCC2C1NC(=O)N2C(=O)[O-])NC(*)=O

KEGG C04419; BiGG cbtnCCP

Formed in:
- ATP + H2CO3 + Holo-[carboxylase] <=> ADP + Phosphate + H+ + Carboxybiotin-carboxyl-carrier protein (rxn06672, EC 6.3.4.14)
- ATP + H2CO3 + Holo-[carboxylase] <=> 3 ADP + Phosphate + Carboxybiotin-carboxyl-carrier protein (rxn31681, EC 6.3.4.14)
Consumed in:
- Acetyl-CoA + Carboxybiotin-carboxyl-carrier protein <=> Malonyl-CoA + Holo-[carboxylase] (rxn06673, EC 6.4.1.2)